Pathway figure: Functional conservation in genes and pathways linking ageing and immunity
Paper: Functional conservation in genes and pathways linking ageing and immunity. Daniel K. Fabian, et al. Immun Ageing. 2021;18:23. PMC8120713, F1
Automatic matches of the figure's words to Drosophila melanogaster gene names (unchecked): Dif, dl, Delta, PGRP-LC, imd, pr
Automatic matches of the figure's words to Mus musculus gene names (unchecked): Tol1, di, Rel, pr

Caption: Major differences in immunity of C. elegans, D. melanogaster and mammals. Invertebrates, such as nematodes and insects, represented by C. elegans and D. melanogaster respectively, completely rely on innate immunity upon infection, while vertebrates (represented by mammals) have also evolved an adaptive immune system. Cellular immunity occurs in fruit flies as hemocytes (immune cells in the hemolymph), and as different types of leukocytes in mammals, but is absent in worms. In contrast to this, the germ-line encoded complement system is unique to mammals. Moreover, pattern recognition receptors (PRRs) of the innate immune system – most prominently the Toll- and Toll-like receptors, are incremental for pathogen-recognition in fruit flies and mammals, but whether the single Toll-like receptor homolog in C. elegans fulfils the same function is still under debate. Finally, Nf-κB transcription factors, which regulate the expression of immune-related genes, are central to D. melanogaster and mammalian immunity, but have not been identified in C. elegans. The well-known cross-talk between immune and JNK MAPK signalling is indicated, but notably several other pathway interactions do also exist. Immunity genes and protein complexes also associated with lifespan and ageing are marked in green and bold
